Possible Homo sapiens genes, matched automatically to the figure's text: FAP, CD163, CD200, TAM, CDH2, NANOG, CXCL9

Caption: Model depicting the role of OPN in tumor immune microenvironment (TIME): (A) Role of OPN in shaping immunosuppressive TME: tumor-derived OPN activates stromal cells by trans-differentiation of fibroblasts to myofibroblasts, resulting in expansion of tumor. OPN-regulated PD-1/PDL1 interaction inhibits T-cell activation. Further, tumor cells downregulate the expression of IRF8, resulting in overexpression of OPN, thus leading to T-cell suppression. OPN, via the NF-κB pathway, upregulates PD-L1 expression, aiding in immune therapy escape. OPN induces the polarization of macrophages and the recruitment of monocytes. It activates TAM, leading to angiogenesis, metastasis and enrichment of CSCs via upregulation of various tumor-promoting factors such as MMP-9, N-cadherin, vimentin, ICAM-1, COX-2, PGE-2, VEGF, Sox-2, Oct-3/4, Nanog and ALDH. The polarity ratio of CXCL9 and OPN (SPP1) determines the anti- and pro-tumorigenic properties of TAMs. (B) Involvement of OPN in tumor immunity continuum: OPN is primarily associated with inflamed and immune-excluded tumors, whereas its role in immune-desert tumor remains elusive. (C) Schematic representations to identify OPN-regulated immune cell heterogeneity in cancer: OPN-regulated immune modulatory genes may be identified in TIME by CRISPR technology in breast cancer using scRNA-seq based platform
Paper: Osteopontin: A Key Multifaceted Regulator in Tumor Progression and Immunomodulation. Venketesh K. Panda, et al. Biomedicines. 2024 Jul;12(7). PMC11274826, F6
Pathway figure: Osteopontin: A Key Multifaceted Regulator in Tumor Progression and Immunomodulation
